# ELL-NR3C1 complex

Organism: Homo sapiens
Source: CORUM
Cell line: in vitro
Purification: gst pull down
Reference: PMID 15650021

ELL is a specific coregulator of corticosteroid receptors (mineralocorticoid receptor (MR) and glucocorticoid receptor) with no effect on other steroid receptors. ELL potentiates MR-mediated transactivation while conversely repressing glucocorticoid receptor-mediated transactivation.

Subunits (2):
- ELL (elongation factor for RNA polymerase II): RNA polymerase II elongation factor ELL
- NR3C1 (nuclear receptor subfamily 3 group C member 1): Glucocorticoid receptor

Synonyms: ELL-GR complex
Functions: nucleus; regulation of DNA-templated transcription; cellular response to glucocorticoid stimulus
Drugs: Using luciferase reporter gene experiments in RC.SV3 cells, it was shown that dexamethasone modifies the activity of the ELL-NR3C1 complex (PMID: 15650021).
